Chlorophyll biosynthesis in Cucumis sativus (Cucumber)

Class: Porphyrin-containing compound metabolism

Member: Divinyl chlorophyllide a 8-vinyl-reductase, chloroplastic, gene DVR, UniProt J9RYI6, EC 1.3.1.75
  protochlorophyllide a + NADP(+) = 3,8-divinyl protochlorophyllide a + NADPH + H(+) [RHEA:48884] PMID:23154534
  Location: Plastid, chloroplast
  Function: Catalyzes the conversion of divinyl chlorophyllide to monovinyl chlorophyllide. Reduces the 8-vinyl group of the tetrapyrrole to an ethyl group using NADPH as the reductant. The best substrate is (3,8-divinyl)-chlorophyllide a (DV-Chlidea). Very low activity with (3,8-divinyl)-protochlorophyllide a (DV-Pchlidea) and (3,8-divinyl)-magnesium-protoporphyrin IX monomethyl ester (DV-MPE). No activity with (3,8-divinyl)-magnesium-protoporphyrin IX (DV-Mg-Proto) and (3,8-divinyl)-chlorophyll a (DV-Chla).
Member: Protochlorophyllide reductase, chloroplastic, gene PORA, UniProt Q41249, EC 1.3.1.33
  chlorophyllide a + NADP(+) = protochlorophyllide a + NADPH + H(+) [RHEA:11132]
  Location: Plastid, chloroplast
